Organism: Escherichia coli K-12 MG1655
Source: RegulonDB 14.5
Location: 1889951-1891267, reverse strand
Promoter sequences: the transcription start is the capital letter

Genes in order:
1. tsaB (b1807): N6-L-threonylcarbamoyladenine synthase, TsaB subunit
2. yeaY (b1806): Slp family lipoprotein YeaY

Transcription units:
- tsaB, yeaY, from promoter tsaBp. Weak evidence.
- yeaY, from promoter yeaYp (sigma24), start -29 from yeaY, sequence tttatttacgtaacaacgtcgcatggaagaaacttccgggcaaagaatgaatcttaagagTatgccctgagaaaaaaagga. Unrated evidence.

Operon: tsaB-yeaY
